1-(2-hydroxyethyl)-1-nitrosourea
Rattus norvegicus, Comparative Toxicogenomics Database, MeSH C022146

1-(2-hydroxyethyl)-1-nitrosourea results in increased mutagenesis of gene:
- Hprt1 (PMID 7728755)
